Pathway: L-threonine biosynthesis
Organism: Listeria monocytogenes serotype 4a (strain HCC23)

Class: Amino-acid biosynthesis

Sub-pathway: L-threonine from L-aspartate
Step 4 of 5: Homoserine kinase, gene thrB (LMHCC_0052), UniProt B8DBG4, EC 2.7.1.39
  L-homoserine + ATP = O-phospho-L-homoserine + ADP + H(+) [RHEA:13985]
  Location: Cytoplasm
  Evidence for the pathway: by sequence model
